Pathway figure: Pathomical pathway of gastric cancer
Paper: Molecular Interactions Between Dimethylated Arginine and the Nitric Oxide Axis Unveil Programmed Death-Ligand 1 (PD-L1) Signaling Signatures in Gastric Cancer. Alexander Muacevic, et al. Cureus. 2026 Feb 12;18(2). PMC13033233, F1
Automatic matches of the figure's words to Homo sapiens gene names (unchecked): CDH1, CTNNB1, TLR4, DDAH1, TP53, GC

Caption: This figure was created using Biorender (https://www.biorender.com/).SAM: S-adenosylmethioninel PI3K: phosphoinositide 3 kinase; TLR-4: toll-like receptor-4; OiPA: outer-inflammatory protein A; CagA: cytotoxin-associated gene A; MMP-7: matrix metalloproteinase-7; PD-L1: programmed death-ligand 1; DDAH1: dimethylarginine dimethylaminohydrolase 1; IFN: interferon; IL: interleukin
